Targeting Tim-3 in Cancer With Resistance to PD-1/PD-L1 Blockade
Targeting Tim-3 in Cancer With Resistance to PD-1/PD-L1 Blockade. Tian Tian, et al. Front Oncol. 2021;11:731175. PMC8492972, F1

Combined targeting Tim-3 and PD-1 pathway in cancer with resistance to PD-1/PD-L1 blockade. Right panel showed the ribbon diagram and surface view of the of human Tim-3 IgV domain crystal structure. The β strands are labeled with uppercase letters and loops are highlighted in italics.
